D-alanine biosynthesis in Campylobacter jejuni subsp. jejuni serotype O:6 (strain 81116 / NCTC 11828)

Class: Amino-acid biosynthesis

Sub-pathway: D-alanine from L-alanine
Step 1 of 1: Alanine racemase, gene alr (C8J_0842), UniProt A8FLV4, EC 5.1.1.1
  L-alanine = D-alanine [RHEA:20249]
  Cofactors: pyridoxal 5'-phosphate
  Evidence for the pathway: by sequence model
